Organism: Arabidopsis thaliana
Source: AraCyc PMN 17

Reaction steps:
1. NADPH + H2O => (R)-NADPHX (spontaneous)
   follows step 4
2. (R)-NADPHX => (S)-NADPHX (EC 5.1.99.6)
   enzyme: pyridoxamine-phosphate oxidase, encoded by AT5G49970; evidence: PMID 17224143. Note: The cDNA encoding pyridoxine (pyridoxamine) 5'-phosphate oxidase (AtPPOX), the bifunctional enzyme catalyzing the oxidative conversion of both pyridoxamine 5'-phosphate (PMP) and pyridoxine 5'-phosphate (PNP) to pyridoxal 5'-phosphate (PLP) has been identified and partially characterized in Arabidopsis thaliana. The molecular function of the enzyme was confirmed by characterizing the recombinant protein expressed in and purified from E. coli as well as through functional complementation of a PPOX knock-out mutant of yeast [PMID 17224143].
3. NADPH + H2O => (S)-NADPHX (spontaneous)
   follows step 4
4. ATP + (S)-NADPHX => NADPH + ADP + phosphate + H+ (EC 4.2.1.93)
   enzyme: ATP-dependent NAD(P)H-hydrate dehydratase, encoded by AT5G19150
   follows step 2

Genes (2): PPOX, AT5G19150

Pathway name: NADPH repair (eukaryotes)

Identifier: PWY-8137
Pathway class: Generation of Precursor Metabolite and Energy
References: PMID 21994945

Summary:
NADPHX is a hydrated form of NADPH, where the hydroxyl group is attached at position 6 of the nicotinamide moiety. NAD(P)H spontaneously hydrates to both the (6S)- and (6R)- isomers. NADHX and NADPHX are inhibitors of several dehydrogenases [PMID 9851831] and it is thus important to eliminate them. This is achieved in eukaryotes by the combined action of two enzymes: EC 4.2.1.93, converts (S)-NADPHX back to NADPH at the expense of ATP. Since both (S)-NADPHX and (R)-NADPHX are formed, but the dehydratase can only dehydrate the S-form, a second enzyme, EC 5.1.99.6, epimerizes the R form to a 60:40 ratio of S/R forms [PMID 21994945]. In prokaryotes the two activities are catalyzed by a single bifunctional enzyme. The dehydratase activity of the prokaryotic enzyme is ADP-dependent, unlike the ATP-dependent eukaryotic enzyme [PMID 21994945] (see NADPH repair (prokaryotes)).
